# myosin-light-chain kinase
EC 2.7.11.18
Class: Transferases > Transferring phosphorus-containing groups > Protein-serine/threonine kinases
Systematic name: ATP:[myosin light chain] O-phosphotransferase
Also called: [myosin-light-chain] kinase; ATP:myosin-light-chain O-phosphotransferase; calcium/calmodulin-dependent myosin light chain kinase; MLCK; MLCKase; myosin kinase; myosin light chain kinase; myosin light chain protein kinase; myosin light-chain kinase (phosphorylating); smooth-muscle-myosin-light-chain kinase; STK18

[Reaction]
* ATP + [myosin light chain] = ADP + [myosin light chain] phosphate

[Reactions in KEGG]
* ATP + Myosin light chain <=> ADP + Myosin light chain phosphate (R03150)

[Substrates]
* ATP; myosin light chain

[Products]
* ADP; myosin light chain phosphate

[Comment]
* Requires Ca2+ and calmodulin for activity. The 20-kDa light chain from smooth muscle myosin is phosphorylated more rapidly than any other acceptor, but light chains from other myosins and myosin itself can act as acceptors, but more slowly.

[Orthologs]
* myosin-light-chain kinase (MYLK, K00907): human MYLK4, MYLK, MYLK2, MYLK3

[History]
* EC 2.7.11.18 created 1986 as EC 2.7.1.117, transferred 2005 to EC 2.7.11.18

[References]
* Adelstein RS and Klee CB. Purification and characterization of smooth muscle myosin light chain kinase. J Biol Chem 256:7501-9 (1981) PMID:6894756
* Hathaway DR and Adelstein RS. Human platelet myosin light chain kinase requires the calcium-binding protein calmodulin for activity. Proc Natl Acad Sci U S A 76:1653-7 (1979) PMID:156362
* Pires E et al. Myosin light-chain kinase, a new enzyme from striated muscle. FEBS Lett 41:292-6 (1974) PMID:4853304
* Nunnally MH et al. Characterization of chicken skeletal muscle myosin light chain kinase. Evidence for muscle-specific isozymes. J Biol Chem 260:1020-6 (1985) PMID:3881420
* Edelman AM et al. Characterization of the calmodulin-binding and catalytic domains in skeletal muscle myosin light chain kinase. J Biol Chem 260:11275-85 (1985) PMID:3897230
* Mal TK et al. Detecting protein kinase recognition modes of calmodulin by residual dipolar couplings in solution NMR. Biochemistry 41:12899-906 (2002) PMID:12390014
* Sobieszek A. Enzyme kinetic characterization of the smooth muscle myosin phosphorylating system: activation by calcium and calmodulin and possible inhibitory mechanisms of antagonists. Biochim Biophys Acta 1450:77-91 (1999) PMID:10231558
* Sobieszek A et al. Purification and characterization of a smooth muscle myosin light chain kinase-phosphatase complex. J Biol Chem 272:7034-41 (1997) PMID:9054394
* Fujita K et al. Myosin light chain kinase from skeletal muscle regulates an ATP-dependent interaction between actin and myosin by binding to actin. Mol Cell Biochem 190:85-90 (1999) PMID:10098974
